Curated chemical-gene interactions, Comparative Toxicogenomics Database
Organism: Mus musculus

The compound results in decreased activity of protein:
- Aldh2 (PMID 9585485)
- Sod1 (PMID 19016906)

The compound metabolite results in decreased activity of protein:
- Aldh2 (PMID 10513990)

The compound results in increased degradation of protein:
- Mgmt (PMID 24193513)

Interactions in context:
- the compound inhibits the reaction [[FSHB protein co-treated with LHB protein co-treated with Testosterone] results in increased expression of BMP7 mRNA] (PMID 22285649)
- [the compound binds to Copper] which results in increased activity of CASP3 protein (PMID 24690739)
- [the compound binds to Copper] which results in increased expression of CCAR1 protein (PMID 24690739)
- the compound inhibits the reaction [[CCL5 protein binds to and results in increased activity of CCR5 protein] which results in increased abundance of Nitric Oxide] (PMID 19016906)
- the compound inhibits the reaction [[CCL5 protein binds to and results in increased activity of CCR5 protein] which results in increased abundance of Reactive Oxygen Species] (PMID 19016906)
- the compound inhibits the reaction [[CCL5 protein binds to and results in increased activity of CCR5 protein] which results in increased secretion of TNF protein] (PMID 19016906)
- the compound inhibits the reaction [[FSHB protein co-treated with LHB protein co-treated with Testosterone] results in increased expression of CCND2 mRNA] (PMID 22285649)
- [the compound binds to Copper] which results in increased expression of CDKN1B protein (PMID 24690739)
- the compound inhibits the reaction [[FSHB protein co-treated with LHB protein co-treated with Testosterone] results in increased expression of CYP17A1 mRNA] (PMID 22285649)
- the compound inhibits the reaction [[FSHB protein co-treated with LHB protein co-treated with Testosterone] results in increased expression of CYP19A1 mRNA] (PMID 22285649)
- [the compound results in decreased activity of CYP2E1 protein] which affects the activity of Styrene (PMID 20470765)
- DBH gene polymorphism affects the susceptibility to the compound (PMID 16163519)
- the compound inhibits the reaction [[FSHB protein co-treated with LHB protein co-treated with Testosterone] results in increased expression of FSHR mRNA] (PMID 22285649)
- the compound inhibits the reaction [[FSHB protein co-treated with LHB protein co-treated with Testosterone] results in increased expression of LHCGR mRNA] (PMID 22285649)
- Tretinoin inhibits the reaction [the compound inhibits the reaction [[FSHB protein co-treated with LHB protein co-treated with Testosterone] results in increased expression of LHCGR mRNA]] (PMID 22285649)
- the compound inhibits the reaction [Vitamin A results in increased expression of HOXA1 mRNA] (PMID 23696197)
- the compound inhibits the reaction [Lipopolysaccharides results in increased secretion of IL1B protein] (PMID 32367036)
- [the compound binds to Copper] which results in increased phosphorylation of MAPK8 protein (PMID 24690739)
- [the compound binds to Copper] which results in increased phosphorylation of MAPK9 protein (PMID 24690739)
- the compound results in decreased expression of and results in decreased activity of MGMT protein (PMID 24193513)
- [the compound binds to Copper] which results in increased expression of NFKBIA protein (PMID 24690739)
- [the compound binds to Copper] which results in increased expression of NFKBIB protein (PMID 24690739)
- the compound binds to and affects the activity of NR1I2 protein (PMID 33049310)
- [the compound binds to Copper] which results in increased cleavage of PARP1 protein (PMID 24690739)
- [the compound binds to Copper] which results in increased expression of PDPN protein (PMID 24690739)
- the compound binds to and results in increased activity of PPARG protein (PMID 33049310)
- [the compound binds to Copper] which results in increased expression of SULF1 protein (PMID 24690739)
- [the compound binds to Copper] which results in increased expression of TNIP1 protein (PMID 24690739)
- [the compound binds to Copper] which results in increased cleavage of VIM protein (PMID 24690739)

Effects on cell and tissue processes:
- the compound inhibits the reaction [[ALDH1A1 gene mutant form results in increased positive regulation of hydrogen sulfide biosynthetic process] which results in increased aldehyde dehydrogenase (NAD+) activity], in Liver, Subcellular Fractions (PMID 34242567)
- the compound inhibits the reaction [[Galactosamine co-treated with TNF protein] results in increased apoptotic DNA fragmentation], in Liver, Hepatocytes (PMID 10975995)
- the compound affects cellular heat acclimation, in Mammary Glands, Animal, Cells, Cultured (PMID 3487525)
- the compound promotes the reaction [INS protein results in increased establishment of protein localization to plasma membrane], in 3T3-L1 Cells (PMID 30591588)
- the compound promotes the reaction [[INS protein results in increased establishment of protein localization to plasma membrane] which affects the localization of SLC2A4 protein], in 3T3-L1 Cells (PMID 30591588)
- the compound results in decreased membrane lipid catabolic process, in Liver (PMID 14646230)
- the compound inhibits the reaction [GSDMD protein results in increased pore complex assembly], in Bone Marrow, Macrophages (PMID 32367036)
- [the compound binds to Copper] which results in increased positive regulation of apoptotic process, in Pleura, Cell Line, Tumor (PMID 24690739)
- CTH gene mutant form inhibits the reaction [[the compound co-treated with Cysteine co-treated with Pyridoxal Phosphate] results in increased positive regulation of hydrogen sulfide biosynthetic process], in Liver, Subcellular Fractions (PMID 34242567)
- [the compound co-treated with Cysteine co-treated with Pyridoxal Phosphate] results in increased positive regulation of hydrogen sulfide biosynthetic process, in Liver, Subcellular Fractions (PMID 34242567)
- [the compound co-treated with sodium bisulfide] results in increased positive regulation of hydrogen sulfide biosynthetic process, in Liver, Subcellular Fractions (PMID 34242567)
- the compound inhibits the reaction [ALDH1A1 gene mutant form results in increased positive regulation of hydrogen sulfide biosynthetic process], in Liver, Subcellular Fractions (PMID 34242567)
- the compound results in increased positive regulation of hydrogen sulfide biosynthetic process, in Liver, Subcellular Fractions (PMID 34242567)
- Glutathione Disulfide inhibits the reaction [[the compound co-treated with Cysteine co-treated with Pyridoxal Phosphate] results in increased positive regulation of hydrogen sulfide biosynthetic process], in Liver, Subcellular Fractions (PMID 34242567)
- Glutathione inhibits the reaction [[the compound co-treated with Cysteine co-treated with Pyridoxal Phosphate] results in increased positive regulation of hydrogen sulfide biosynthetic process], in Liver, Subcellular Fractions (PMID 34242567)
- [the compound binds to Copper] which results in increased positive regulation of JNK cascade, in Pleura, Cell Line, Tumor (PMID 24690739)
- [the compound binds to Copper] which results in increased positive regulation of p38MAPK cascade, in Pleura, Cell Line, Tumor (PMID 24690739)
- [the compound binds to Copper] which results in increased positive regulation of protein ubiquitination, in Pleura, Cell Line, Tumor (PMID 24690739)
- the compound results in decreased retinoic acid receptor signaling pathway, in Embryo, Mammalian, Mesoderm, Multipotent Stem Cells (PMID 31652400)
- the compound results in decreased smoothened signaling pathway, in 3T3 Cells (PMID 31652400)

Compound: Disulfiram (MeSH D004221)
